NOL9 (Homo sapiens): relations recorded in Comparative Toxicogenomics Database
Pathway Commons computed the links between genes from records about chemicals. Many just mean that two genes share a chemical or a treatment in the cited papers.

NOL9 has its state changed by OGA.
NOL9 is affected by 17beta-estradiol [PMID 22217510, 23019147, 31614463]; Bisphenol B [PMID 34186270]; FR900359 [PMID 37730182]; T-2 toxin [PMID 31863870]; aflatoxin B1 [PMID 27153756, 30157460]; benzo[a]pyrene diol epoxide I [PMID 19150397, 20018196]; benzo[e]pyrene [PMID 30157460]; bisphenol A [PMID 24901218, 29275510, 30816183, 32528016]; cisplatin [PMID 27594783]; copper(II) sulfate [PMID 19549813]; cyclosporin A [PMID 27989131]; cylindrospermopsin [PMID 24921660]; dicrotophos [PMID 28302478]; diethylstilbestrol [PMID 36621641]; enzyme inhibitor [PMID 23301498]; hydrogen peroxide [PMID 20044591]; ivermectin [PMID 32959892]; methapyrilene [PMID 30157460]; methylarsonous acid [PMID 23487506]; norethisterone acetate [PMID 22217510]; paracetamol [PMID 21420995]; perfluorooctanoic acid [PMID 36326898]; ribonucleotide; silicon dioxide [PMID 25895662]; sunitinib [PMID 31533062].
NOL9 is affected by valproic acid [PMID 17292431, 23179753, 25979313].